Regulated operon: alsT
Organism: Bacillus subtilis 168
Source: DBTBS 4.1

Genes
Genes Synonyms Direction Genome position Function COG ID
alsT
+ 1938925..1940322 COG1115E

Operon evidence: Northern blotting (1.5 kb transcript)
Reference: Yoshida K, et al. (2003)

Promoters

Binding factor Regulation Location Absolute position Binding seq.(cis-element) Experimental evidence
TnrA Negative ND 1938864..1938880 TGTTAAAAAATCTAACA Yoshida K, et al. (2003): AR HM GS

Terminator

Terminator sequence Absolute position Position from stop codon Free energy [kcal/mol] Downstream of
ACAAAGCTGCATTCAATAGTTGAATGCAGCTTTTTCATTATTGGA
     >>>>>>>>>>>   <<<<<<<<<<<
1940340..1940364
18..42
-18.4
alsT
